Caption: Simplified representation of the MAPK-ERK1/2 signaling, NF1 pathway and selumetinib impact.Activation of the pathway starts with extracellular growth and mitogenic factors binding to cell-membrane receptors tyrosine kinase (RTK), leading to their dimerization and autophosphorylation. Activated RTK recruit adaptor proteins (e.g., Grb2 and SOS) which activate Ras-GDP by inducing the GDP to GTP molecule change. Ras-GTP activates Raf which catalyzes the sequential activation of MEK1/2 and ERK1/2 through phosphorylation. Activated ERK1/2 proteins translocate into the nucleus to modulate cell proliferation, differentiation and survival, through the activation of transcription factors and the regulation of gene expression. ERK1/2 proteins also target cytosolic substrates to modulate cell migration and metabolism. The MAPK-ERK pathway is dependent on scaffold proteins and is tightly regulated by negative regulators (e.g., neurofibromin-mediated negative regulation of RAS), and feedback systems (e.g., ERK1/2-mediated feedback inhibition of Raf). Mutated NF1 leads to loss of neurofibromin function resulting in overactivation of MAPK-ERK pathway. MAPK(KK) mitogen-activated protein kinase, Grb2 growth factor receptor-bound protein 2, SOS Son of Sevenless, GDP/GTP guanosine diphosphate/triphosphate, ATP adenosine triphosphate, wt wild-type, mut mutated
Paper: Clinical Pharmacokinetics and Pharmacodynamics of Selumetinib. Olivia Campagne, et al. Clin Pharmacokinet. ;60(3):283-303. PMC7935771, F2
Pathway figure: Clinical Pharmacokinetics and Pharmacodynamics of Selumetinib
